kshv-miR-K12-4-3p
Homo sapiens, miRTarBase

Content: experimentally tested microRNA to target interactions; genes are those of the organism named

Repressed targets with strong evidence (1):
- GEMIN8 (gem nuclear organelle associated protein 8): Immunoprecipitaion, Luciferase reporter assay, Microarray, qRT-PCR, Other (site AAGCUACCAGGCCUUGGUAUUCU); PMID 20413099
